Effects of Carbohydrate Source on Genetic Competence in Streptococcus mutans
Effects of Carbohydrate Source on Genetic Competence in Streptococcus mutans. Zachary D. Moye, et al. Appl Environ Microbiol. 2016 Aug 1;82(15):4821-4834. PMC4984281, F1

Schematic representation of competence initiation (green and blue), carbohydrate uptake via the PTS (red), and possible mechanisms by which the transport and metabolism of certain carbohydrates influence competence gene expression (black) by altering comS and comX expression in S. mutans. Genetic competence is initiated by the alternate sigma factor ComX, which directs RNA polymerase to the promoters of late competence genes. Expression of comX is regulated by the ComR/XIP complex, consisting of the Rgg-type regulator ComR and XIP, a 7-aa peptide derived from ComS. In addition to comX, the ComR/XIP complex activates the promoter of comS, creating a positive-feedback loop. The CSP-ComDE pathway is one of several extracellular signaling systems capable of influencing expression of the ComRS circuit, subsequently affecting genetic competence. After the product of comC has been exported and modified to produce CSP, this peptide is detected by ComDE, and through an unknown mechanism, the ComRS circuit is activated. Finally, carbohydrate uptake via the PTS is mediated by the transfer of a phosphate group from phosphoenolpyruvate (PEP) to the incoming carbohydrate through EI, HPr, and membrane-bound PTS permeases. During transport of different carbohydrates, particular glycolytic intermediates can accumulate, the cognate EIIAB permeases exist in a dephosphorylated state, and the phosphorylation status of HPr changes. We hypothesize that particular metabolic intermediates and/or differentially phosphorylated PTS enzymes arising from the transport and metabolism of carbohydrates analyzed in this study () may interact with factors that influence com gene expression and, in some cases, the progression to the competent state. See the text for more details.
